Possible Homo sapiens genes, matched automatically to the figure's text: GPR88, CDKN2A, CRISP1, RERE, MANF, ARFRP1

Caption: Analysis of plant hormone signal transduction pathways in F14 vs. M13. (a) A network diagram depicting the genes involved in various plant hormone signal transduction pathways, including auxin (AUX), cytokinin (CTK), gibberellin (GA), ethylene (ETH), brassinosteroid (BR), jasmonic acid (JA), salicylic acid (SA), and abscisic acid (ABA). The LAX2 in the auxin signaling pathway, which was highly expressed in M13, is highlighted in red text. (b) Detailed illustration of the auxin signaling pathway. The heatmaps show the expression levels of auxin-related genes in F14 and M13, with notable upregulation of LAX2 in M13. The color scale represents the log2 (FC) in gene expression levels, with red indicating higher expression and yellow indicating lower expression. Gene expression values are derived from three independent biological replicates
Paper: Hormonal and Transcriptomic Insights into Inflorescence Stalk Elongation in Oil Palm. Peng Shi, et al. Plants (Basel). 2025 Jun;14(11). PMC12158102, F8
Pathway figure: Analysis of plant hormone signal transduction pathways in F14 vs
